# Rucaparib
KEGG drug group DG01864

Class:
- Antineoplastic
- DG02942  PARP inhibitor

Members:
- D10079  Rucaparib (USAN/INN)
- D10157  Rucaparib phosphate (USAN)
- D10982  Rucaparib camsylate (USAN)  <US>

Comment:
- ATC code: L01XK03
